Fntb, farnesyltransferase, CAAX box, beta (Rattus norvegicus)

Lipid-related gene in the LIPID MAPS Proteome Database (LMP012707). Gene ID 64511. UniProt Q02293.

Alternate names: protein farnesyltransferase subunit beta; FTase-beta; farnesyltransferase beta subunit; CAAX farnesyltransferase subunit beta; ras proteins prenyltransferase subunit beta;
Map Location: 6q24
EC Number: 2.5.1.58
Summary: beta subunit of a transferase enzyme; attaches a farnesyl group to cysteine in ras and other membrane-associated proteins [RGD, Feb 2006]
Catalytic Activity: Farnesyl diphosphate + protein-cysteine = S- farnesyl protein + diphosphate. {ECO:0000269 PubMed:10673434, ECO:0000269 PubMed:18844669, ECO:0000269 PubMed:19219049, ECO:0000269 PubMed:19246009, ECO:0000269 PubMed:22963166}.
Cofactor: Name=Zn(2+); Xref=ChEBI:CHEBI:29105; Evidence={ECO:0000269 PubMed:10673434, ECO:0000269 PubMed:12374986, ECO:0000269 PubMed:12667062, ECO:0000269 PubMed:15451670, ECO:0000269 PubMed:18844669, ECO:0000269 PubMed:19219049, ECO:0000269 PubMed:19246009, ECO:0000269 PubMed:20056542, ECO:0000269 PubMed:22963166, ECO:0000269 PubMed:9609683, ECO:0000269 PubMed:9657673, ECO:0000269 PubMed:9843427}; Note=Binds 1 zinc ion per subunit. {ECO:0000269 PubMed:10673434, ECO:0000269 PubMed:12374986, ECO:0000269 PubMed:12667062, ECO:0000269 PubMed:15451670, ECO:0000269 PubMed:18844669, ECO:0000269 PubMed:19219049, ECO:0000269 PubMed:19246009, ECO:0000269 PubMed:20056542, ECO:0000269 PubMed:22963166, ECO:0000269 PubMed:9609683, ECO:0000269 PubMed:9657673, ECO:0000269 PubMed:9843427};
Function: Essential subunit of the farnesyltransferase complex. Catalyzes the transfer of a farnesyl moiety from farnesyl diphosphate to a cysteine at the fourth position from the C- terminus of several proteins having the C-terminal sequence Cys- aliphatic-aliphatic-X. {ECO:0000269 PubMed:10673434, ECO:0000269 PubMed:19219049, ECO:0000269 PubMed:19246009, ECO:0000269 PubMed:22963166}.
Similarity: Belongs to the protein prenyltransferase subunit beta family
Similarity: Contains 5 PFTB repeats
Subunit: Heterodimer of FNTA and FNTB. {ECO:0000269 PubMed:10673434, ECO:0000269 PubMed:11687658, ECO:0000269 PubMed:12374986, ECO:0000269 PubMed:12667062, ECO:0000269 PubMed:15451670, ECO:0000269 PubMed:18844669, ECO:0000269 PubMed:19219049, ECO:0000269 PubMed:19246009, ECO:0000269 PubMed:20056542, ECO:0000269 PubMed:22963166, ECO:0000269 PubMed:9065406, ECO:0000269 PubMed:9609683, ECO:0000269 PubMed:9657673, ECO:0000269 PubMed:9843427}.
KEGG pathways: Terpenoid backbone biosynthesis
Reactome pathways: Disease; Diseases associated with visual transduction; Inactivation, recovery and regulation of the phototransduction cascade; Signal Transduction; The phototransduction cascade; Visual phototransduction
GO function: farnesyltranstransferase activity (IEA); protein farnesyltransferase activity (IDA); zinc ion binding (ISS)
GO process: negative regulation of cell proliferation (IEA); positive regulation of cell cycle (IMP); positive regulation of cell proliferation (IMP); positive regulation of fibroblast proliferation (IEA); positive regulation of nitric-oxide synthase biosynthetic process (IMP); protein farnesylation (ISS); response to cytokine (IMP); response to inorganic substance (IMP); response to organic cyclic compound (IMP); wound healing (IEA)
GO component: microtubule associated complex (IEA); protein complex (IDA); protein farnesyltransferase complex (ISS)
Domains: Prenyltransferase/squalene oxidase; Protein farnesyltransferase subunit beta; Terpenoid cyclases/protein prenyltransferase alpha-alpha toroid